# ArgR regulon

Organism: Bacteroides fragilis NCTC 9343
Source: RegPrecise 3
Regulator type: Transcription factor
Regulation mode: repressor
Size: 5 genes in 1 operons
Method: comparative genomics reconstruction; positions are relative to the first gene's start codon

Regulated operons:
Operon argR-argA2-argG-argC-argD
  Site: TTAGAATAATTATACAAG at -18 (score 5.8)
  argR (BF0483): Arginine regulatory protein ArgR
  argA2 (BF0482): Predicted N-succinyl-L-glutamate synthase (EC 2.3.1.-)
  argG (BF0481): Argininosuccinate synthase (EC 6.3.4.5)
  argC (BF0480): N-acetyl-gamma-glutamyl-phosphate reductase (EC 1.2.1.38)
  argD (BF0479): Acetylornithine aminotransferase (EC 2.6.1.11)

Biological process: Arginine biosynthesis
Effector: Arginine
Regulator family: ArgR
Regulator locus tag: BF0483
Regulog: ArgR - Bacteroidaceae
